cyazofamid
organism not stated, Comparative Toxicogenomics Database, MeSH C465366

Cyazofamid affects the expression of:
- PLAUR, SERPINE1 (PMID 21788198)

Cyazofamid results in decreased expression of:
- CCL2 (PMID 21788198)
